Possible Homo sapiens genes, matched automatically to the figure's text: SRD5A2, AR, STAT3, VEGFA

Caption: The hypothesized macro-mechanism by which phthalates induce hypospadias. Phthalates would initially impact the sex steroid pathway, which plays the dominant role. The impaired androgen signaling and enhanced estrogen signaling could influence the expression and activity of autophagy, apoptosis, angiogenesis, and EMT. ROS may act as an important mediator in this process, with abnormally elevated ROS participating in the regulation of various mechanisms through different pathways. (Solid arrows represent mechanisms that have been elucidated in the included study). Dashed arrows indicate mechanisms cited from related studies that were not included in this systematic review)
Paper: The potential mechanisms underlying phthalate-induced hypospadias: a systematic review of rodent model studies. Youtian Zhang, et al. Front Endocrinol (Lausanne). 2024;15(NA). PMC11652206, F7
Pathway figure: Hypothesized macro-mechanism by which phthalates induce hypospadias
